Curated chemical-gene interactions, Comparative Toxicogenomics Database
Organism: Rattus norvegicus

The compound binds to protein:
- Ar (PMID 14565775)

Interactions in context:
- the compound inhibits the reaction [16 alpha-iodoestradiol binds to ESR2 protein] (PMID 9048584)

Effects on cell and tissue processes:
- the compound affects cell population proliferation, in Pituitary Gland, Cell Line, Tumor (PMID 28616971)

Compound: 4-hydroxyestradiol (MeSH C014036)
